Bromobenzene (cpd07921) in ModelSEED biochemistry

formula C6H5Br, charge 0, mass 157.0; SMILES Brc1ccccc1; InChIKey QARVLSVVCXYDNA-UHFFFAOYSA-N

KEGG C11036; MetaCyc BROMOBENZENE

Consumed in:
- NADPH + O2 + H+ + Bromobenzene => H2O + NADP + Bromobenzene-3,4-oxide (rxn04869, EC 1.14.14.1)
- NADPH + O2 + H+ + Bromobenzene => H2O + NADP + Bromobenzene-2,3-oxide (rxn04871, EC 1.14.14.1)